MNXR110262: OleG1

Reaction: oleandomycin + dTDP + H(+) = dTDP-alpha-D-desosamine + L-oleandrosyl-oleandolide
Mass and charge balanced.
Compounds:
- oleandomycin (MNXM1103066; chebi:57933), C35H62NO12, charge 1, SMILES CO[C@H]1C[C@H](O[C@H]2[C@H](C)[C@@H](O[C@@H]3O[C@H](C)C[C@H]([NH+](C)C)[C@H]3O)[C@@H](C)C[C@@]3(CO3)C(=O)[C@H](C)[C@@H](O)[C@@H](C)[C@@H](C)OC(=O)[C@@H]2C)O[C@@H](C)[C@@H]1O
- dTDP (MNXM152; chebi:58369), C10H13N2O11P2, charge -3, SMILES CC1=CN([C@H]2C[C@H](O)[C@@H](COP(=O)([O-])OP(=O)([O-])[O-])O2)C(=O)NC1=O
- H(+) (MNXM1; mnx:PROTON), H, charge 1, SMILES [H+]
- dTDP-alpha-D-desosamine (MNXM1556; chebi:63260), C18H30N3O13P2, charge -1, SMILES CC1=CN([C@H]2C[C@H](O)[C@@H](COP(=O)([O-])OP(=O)([O-])O[C@H]3O[C@H](C)C[C@H]([NH+](C)C)[C@H]3O)O2)C(=O)NC1=O
- L-oleandrosyl-oleandolide (MNXM3636; chebi:29613), C27H46O10, charge 0, SMILES CO[C@H]1C[C@H](O[C@H]2[C@H](C)[C@@H](O)[C@@H](C)C[C@@]3(CO3)C(=O)[C@H](C)[C@@H](O)[C@@H](C)[C@@H](C)OC(=O)[C@@H]2C)O[C@@H](C)[C@@H]1O
EC numbers: 2.4.1; 2.4.1.-

The same reaction in each source database:
- KEGG R06457: L-Oleandrosyl-oleandolide + dTDP-D-desosamine <=> Oleandomycin + dTDP
- MetaCyc RXN-12803 (OleG1): dTDP-D-desosamine + L-oleandrosyl-oleandolide => oleandomycin + dTDP + H+
- ModelSEED rxn04318 (R06457; L-oleandrosyl-oleandolide desosaminyltransferase; OleG1): dTDP-D-desosamine + L-Oleandrosyl-oleandolide = dTDP + Romicil
- ModelSEED rxn39725: dTDP-alpha-D-desosamine + L-Oleandrosyl-oleandolide = dTDP + Romicil
